Caspeta2012 - Genome-scale metabolic network of Pichia stipitis (iSS884) (BioModels MODEL1507180022): Exchange and demand reactions
Organism: Scheffersomyces stipitis
55 reactions.

Boundary reactions, extracellular, enters the system: Oxygen_O2; alpha-D-Glucose_C6H12O6; NH3_NH3; D-xylose; Glycerol_C3H8O3; D-Mannose_C6H12O6; (R)-Lactate_C3H6O3; (S)-Lactate_C3H6O3; (S)(+)-Allantoin_C4H6N4O3; Biotin_C10H16N2O3S; Cellobiose_C12H22O11; Chitin; Ethanol_C2H6O; Nitrate_HNO3; (9Z)-Octadecenoic acid_C18H34O2; Orthophosphate_H3PO4; Pyruvate_C3H4O3; Sulfate_H2SO4; D-Sorbitol_C6H14O6; Sulfur_S; alpha,alpha-Trehalose_C12H22O11; Acyl-carrier protein_HSR; beta-D-Fructose_C6H12O6; Fe2+_Fe; Formate.

Boundary reactions, extracellular, leaves the system: CO2_CO2; Biomass; Ethanol_C2H6O; Urea_CH4N2O; L-Tyrosine_C9H11NO3.

Boundary reactions, extracellular, both ways: Acetate_C2H4O2; H2O_H2O; L-Alanine_C3H7NO2; L-Proline_C5H9NO2; L-Methionine_C5H11NO2S; L-Arginine_C6H14N4O2; L-Lysine_C6H14N2O2; L-Asparagine_C4H8N2O3; L-Aspartate_C4H7NO4; L-Cysteine_C3H7NO2S; L-Glutamine_C5H10N2O3; L-Glutamate_C5H9NO4; Glycine_C2H5NO2; L-Histidine_C6H9N3O2; L-Isoleucine_C6H13NO2; L-Leucine_C6H13NO2; L-Ornithine_C5H12N2O2; L-Phenylalanine_C9H11NO2; L-Serine_C3H7NO3; L-Threonine_C4H9NO3; L-Tryptophan_C11H12N2O2; L-Valine_C5H11NO2.

Boundary reactions, cytosol, enters the system: L-Arabinose; CoA_C21H36N7O16P3S.

Boundary reactions, cytosol, leaves the system: Biomass.